Cerberigenin (cpd22706) in ModelSEED biochemistry

formula C23H34O4, charge 0, mass 374.0; SMILES C[C@]12CC[C@H](O)C[C@H]1CC[C@@H]1[C@@H]2CC[C@]2(C)[C@@H](C3=CC(=O)OC3)CC[C@]12O; InChIKey XZTUSOXSLKTKJQ-CESUGQOBSA-N

Synonyms: digitoxigenin; echujetin; evonogenin; thevetigenin

MetaCyc CPD-10537

Formed in:
- H2O + digiproside <=> Cerberigenin + D-Fucoses (rxn25867)
- H2O + digiproside <=> D-Fucose + Cerberigenin (rxn57890)
- (20,21)-dihydro-20-hydroxydigitoxigenin => H2O + Cerberigenin (rxn59375)
Consumed in:
- Cerberigenin + UDP-GLUCOSE <=> UDP + H+ + 3-O-beta-D-glucoside digitoxigenin (rxn25860)
- Cerberigenin + UDP-fucose <=> UDP + H+ + digiproside (rxn25862)
- Cerberigenin + UDP-fucose <=> UDP + H+ + digitoxigenin 3-O-beta-D-quinovoside (rxn25865)
- UDP-glucose + Cerberigenin <=> UDP + H+ + 3-O-beta-D-glucoside digitoxigenin (rxn37431)
- O2 + Reduced flavin + Cerberigenin <=> H2O + H+ + Flavin + gitoxigenin (rxn57762)
- Cerberigenin + UDP-alpha-D-digitoxose <=> UDP + H+ + evatromonoside (rxn58493)
- Cerberigenin + UDP-quinovose <=> UDP + H+ + digitoxigenin 3-O-beta-D-quinovoside (rxn59692)
- Cerberigenin + UDP-6-deoxygalactose <=> UDP + H+ + digiproside (rxn60606)